CEACAM5
Organism: Homo sapiens
Protein name: Cell adhesion molecule CEACAM5

Ligands in cell-cell communication lists:
CEACAM1 (Cell adhesion molecule CEACAM1): listed by CellChatDB (via LIANA), CellChatDB v2, Cellinker (via LIANA), ConnectomeDB2025, ICELLNET v2, NicheNet v2; CEACAM signalling; cell-cell contact; Cell adhesion; PMID 11590190, 35922511, 15905509
CD1D (Antigen-presenting glycoprotein CD1d): listed by CellChatDB (via LIANA), CellChatDB v2, CellPhoneDB (via LIANA), LIANA consensus, NicheNet v2; CEACAM signalling; cell-cell contact; PMID 24104458
CD8A (T-cell surface glycoprotein CD8 alpha chain): listed by CellChatDB (via LIANA), CellChatDB v2, Cellinker (via LIANA); most lists have ligand and receptor the other way round; CEACAM signalling; cell-cell contact; PMID 24104458
CEACAM6 (Cell adhesion molecule CEACAM6): listed by CellPhoneDB (via LIANA), Cellinker (via LIANA), NicheNet v2
CEACAM3 (Cell adhesion molecule CEACAM3): listed by NicheNet v2
CEACAM5 (Cell adhesion molecule CEACAM5): listed by NicheNet v2
CEACAM7 (Cell adhesion molecule CEACAM7): listed by NicheNet v2
CEACAM8 (Cell adhesion molecule CEACAM8): listed by NicheNet v2